Organism: Homo sapiens
General function: Involved in guanyl-nucleotide exchange factor activity
Specific function: Potential guanine nucleotide exchange factor (GEF). GEF proteins activate some small GTPases by exchanging bound GDP for free GTP
Domains: Ded_cyto (PF06920), DUF3398 (PF11878)

## Associated metabolites
Guanosine triphosphate; Guanosine diphosphate; Guanosine monophosphate

## Gene Ontology
Function: binding; nucleotide binding; protein binding; purine nucleotide binding; enzyme regulator activity; guanyl nucleotide binding; guanyl ribonucleotide binding; gtp binding; nucleoside-triphosphatase regulator activity; gtpase regulator activity; guanyl-nucleotide exchange factor activity; enzyme binding; gtpase binding

## References
PMID 15489334, PMID 17924679, PMID 18220336, PMID 15057824, PMID 10718198, PMID 12432077

Protein: Dedicator of cytokinesis protein 6 (gene DOCK6, UniProt Q96HP0, HMDBP08357, locus 19p13.2)